MNXR151173: cerebroside-sulfatase

Reaction: a cerebroside 3-sulfate + H2O = H(+) + sulfate + a cerebroside
Mass and charge balanced.
Compounds:
- a cerebroside 3-sulfate (MNXM1562792; metacycM:Cerebroside-3-sulfates), C10H16NO11S*2, charge -1, SMILES [*]C(=O)N[C@@H](CO[C@@H]1O[C@H](CO)C(O)[C@H](OS(=O)(=O)[O-])[C@H]1O)[C@@H]([*])O
- H2O (WATER; mnx:WATER), H2O, charge 0, SMILES [H]O[H]
- H(+) (MNXM1; mnx:PROTON), H, charge 1, SMILES [H+]
- sulfate (MNXM58; chebi:16189), O4S, charge -2, SMILES O=S(=O)([O-])[O-]
- a cerebroside (MNXM96917; metacycM:Cerebrosides), C10H17NO8*2, charge 0, SMILES [*]C(=O)N[C@@H](CO[C@@H]1O[C@H](CO)C(O)[C@H](O)[C@H]1O)[C@@H]([*])O
EC numbers: 3.1.6.8 (cerebroside-sulfatase)

The same reaction in each source database:
- MetaCyc CEREBROSIDE-SULFATASE-RXN: a cerebroside 3-sulfate + H2O => a cerebroside + H+ + sulfate
